Text mining of the figure suggests these Homo sapiens genes: CBS, ETHE1, SQOR, MPST
Text mining of the figure suggests these Mus musculus genes: Cbs, H2-S, Ethe1, Sqor, hs, Mpst

Caption: (a) Reactions showing the major routes for H2S synthesis by CBS and CSE at cellular concentrations of substrates and their canonical reactions in the transsulfuration pathway. (b) H2S generation by MPST from 3-mercaptopyruvate (3-MP), which is derived from cysteine via the action of glutamate-oxaloacetate transaminase (GOT), which is also referred to as cysteine aminotransferase. A persulfide intermediate is formed on MPST and transferred to a low molecular weight (LMW) acceptor like cysteine or to thioredoxin (Trx). TrxR represents thioredoxin reductase. (c) LMW persulfides can be synthesized by CBS and CSE, with the latter being the major source under cellular conditions. Pyr and AKB denote pyruvate and α-ketobutyrate. (d) The mitochondrial sulfide oxidation pathway enzymes lead to oxidation of H2S to thiosulfate and sulfate. Electrons from the first step in the pathway, which is catalyzed by SQOR (sulfide quinone oxidoreductase), enter the ETC at the level of complex III. ETHE1 is a persulfide dioxygenase and SO denotes sulfite oxidase (e) Sulfide can be oxidized at ferric heme centers in globins leading to formation of thiosulfate and iron bound polysulfides.
Paper: Regulation of the Redox Metabolome and Thiol Proteome by Hydrogen Sulfide. Roshan Kumar, et al. Crit Rev Biochem Mol Biol. ;56(3):221-235. PMC8136436, F1
Pathway figure: Biogenesis and clearance of H2S and reactive sulfur species
